Possible Homo sapiens genes, matched automatically to the figure's text: TNF, TLR5, TP53, TP63, TP73, NFKB1, RELA, RELB, REL, NFKB2, CRK, MAPK14, MAPK1, AIMP2, GRAP2, AHSA1, POLDIP2, MAPK11, MAPK12, MAPK13, PIK3CA, PIK3CB, PIK3CD, PIK3CG, PIK3R3, PIK3R4, PIK3R5, PIK3R6, PIK3R1, PIK3R2, STAT3

Caption: Upon stimulation by ligands, both TLR5 and TNFα receptor recruit adaptor molecules leading to activation of NFκB and mitogen-activated kinase (MAPK) signaling pathways, which result in distinct expression patterns of immune/inflammatory genes. Also PI3K/AKT pathway is required to initiate host immune response and p38 acts upstream of PI3K. p53 can enhance TLR5 inflammatory response through increase in the receptor levels, by direct enhancement of transcription or via increased activation of the aforementioned signaling pathways. Induction of cell cycle arrest due to activation of p53 can increase ligand-dependent TLR5 activity. Increased cytokine secretion generates a secondary wave of expression of inflammatory genes through the STAT3 pathway. Solid arrows stand for known interactions and dashed arrows stand for proposed interactions.
Paper: p53 amplifies Toll-like receptor 5 response in human primary and cancer cells through interaction with multiple signal transduction pathways. Maria Shatz, et al. Oncotarget. 2015 Jul 10;6(19):16963-16980. PMC4627285, F7
Pathway figure: p53 amplifies Toll-like receptor 5 response in human primary and cancer cells through interaction with multiple signal transduction pathways
